Caption: Additional insights gained from biochemical characterization of the tailoring enzymes. (a) Iminium compound 5 is not an on-pathway intermediate, but can be recycled by SwnN to regenerate 1; (b) SwnH1 is also capable of catalyzing amine desaturation of 2
Paper: Biosynthesis of the α-d-Mannosidase Inhibitor (−)-Swainsonine. Shaonan Liu, et al. Nat Chem Biol. 2026 Feb;22(2). PMC12466120, F4
Pathway figure: Additional insights gained from biochemical characterization of the tailoring enzymes
